Limonene
Bombyx mori, Comparative Toxicogenomics Database, MeSH D000077222

Effects on cell and tissue processes:
- Limonene results in increased response to odorant, in Arthropod Antennae (PMID 10667991)
